# WWTR1 homodimer

Organism: Homo sapiens
Source: CORUM
Cell line: HEK 293T cells
Purification: coimmunoprecipitation
Reference: PMID 16332960

Subunits (1):
- WWTR1 (WW domain containing transcription regulator 1): WW domain-containing transcription regulator protein 1; 2 copies

Synonyms: TAZ homodimer
Functions: DNA-templated transcription
